Organism: Homo sapiens
EC: 2.5.1.18
Copies in the complex: 2

Reactions catalysed:
Aldophosphamide + Glutathione => 4-Glutathionyl cyclophosphamide + Water

Function:
Conjugation of reduced glutathione to a wide number of exogenous and endogenous hydrophobic electrophiles.

Enzyme or complex: Glutathione S-transferase Mu 2 (GSTM2, UniProt P28161)